Text mining of the figure suggests these Mus musculus genes: Gy, Ccr6, Ccl20

Caption: Schematic representation of C-C chemoattractant cytokine (chemokine) receptor 6 (CCR6) activation pathway. After binding with the ligand, G Protein Coupled Receptors (GPCR) are activated to release the Gβ and Gγ subunits which in turn activate PLC and PI3 kinase. PI3 kinase then converts PIP2 to PIP3 which activates calcium ion mobilization across IP3. IP3 with DAG stimulated by calcium ions activate PKC and other PKCs which trigger phosphorylation causing cell migration. Legend for abbreviations: Gα, Gβ, Gγ—Subunits of GPCR, PI3 kinase—Phosphoinositide 3 kinase, PLC—Phospholipase Cβ2, DAG—diacylglycerol, PIP2—Phosphatidylinositol 4,5-bisphosphates, PIP3—Phosphatidylinositol 4,5-bisphosphates 3, IP3—Inositol triphosphate, PKC—Protein kinase C, ER—endoplasmic reticulum, Ca+2—Calcium ions. Reproduced from []. Copyright 2003, CRC Press: Boca Raton, FL, USA.
Paper: Pleiotropic Immune Functions of Chemokine Receptor 6 in Health and Disease. Ranmali Ranasinghe, et al. Medicines (Basel). 2018 Sep;5(3):69. PMC6164274, F1
Pathway figure: C-C chemoattractant cytokine (chemokine) receptor 6 (CCR6) activation pathway
